Mecamylamine
Rattus norvegicus, Comparative Toxicogenomics Database, MeSH D008464

Mecamylamine results in decreased activity of protein:
- Chrna7 (PMID 11600638)

Interactions in context:
- Mecamylamine inhibits the reaction [Nicotine results in increased expression of CALB1 protein] (PMID 11226671)
- Mecamylamine inhibits the reaction [Nicotine results in decreased expression of CCL2 mRNA] (PMID 15135227)
- Mecamylamine results in decreased activity of [CHRNA3 protein binds to CHRNB4 protein] (PMID 11600638, 9687574)
- Atropine promotes the reaction [Mecamylamine inhibits the reaction [Paraoxon results in decreased expression of CHRNA4 mRNA]] (PMID 21791372)
- Atropine promotes the reaction [Mecamylamine inhibits the reaction [Paraoxon results in decreased expression of CHRNA4 protein]] (PMID 21791372)
- Mecamylamine inhibits the reaction [Paraoxon results in decreased expression of CHRNA4 mRNA] (PMID 21791372)
- Mecamylamine inhibits the reaction [Paraoxon results in decreased expression of CHRNA4 protein] (PMID 21791372)
- Mecamylamine inhibits the reaction [[pozanicline binds to and results in increased activity of [CHRNA4 protein binds to CHRNB2 protein]] which results in increased secretion of Acetylcholine] (PMID 18385335)
- Atropine promotes the reaction [Mecamylamine inhibits the reaction [Paraoxon results in decreased expression of CHRNB2 mRNA]] (PMID 21791372)
- Atropine promotes the reaction [Mecamylamine inhibits the reaction [Paraoxon results in decreased expression of CHRNB2 protein]] (PMID 21791372)
- Mecamylamine inhibits the reaction [Paraoxon results in decreased expression of CHRNB2 mRNA] (PMID 21791372)
- Mecamylamine inhibits the reaction [Paraoxon results in decreased expression of CHRNB2 protein] (PMID 21791372)
- Mecamylamine inhibits the reaction [Nicotine results in increased phosphorylation of CREB1 protein] (PMID 21113126)
- Mecamylamine inhibits the reaction [Nicotine results in increased phosphorylation of EIF2AK3 protein] (PMID 26803847)
- Mecamylamine inhibits the reaction [Nicotine results in increased expression of FGF2 mRNA] (PMID 9832142)
- Mecamylamine inhibits the reaction [Potassium deficiency results in increased phosphorylation of and results in increased expression of JUN protein] (PMID 18222492)
- Mecamylamine inhibits the reaction [Potassium deficiency results in increased phosphorylation of MAPK8 protein] (PMID 18222492)
- Mecamylamine analog inhibits the reaction [Nicotine inhibits the reaction [lipopolysaccharide, Escherichia coli O111 B4 promotes the reaction [RELA protein binds to NFKB1 protein]]] (PMID 27984197)
- Mecamylamine affects the reaction [Nicotine results in decreased activity of SLC6A3 protein] (PMID 23999947)
- Mecamylamine inhibits the reaction [Nicotine results in increased expression of TACR1 mRNA] (PMID 26524655)
- Mecamylamine inhibits the reaction [Nicotine results in increased expression of TACR1 protein] (PMID 26524655)
- Mecamylamine inhibits the reaction [Nicotine results in decreased expression of TNF mRNA] (PMID 15135227)
- Mecamylamine inhibits the reaction [Nicotine results in increased expression of TRPV1 mRNA] (PMID 26524655)
- Mecamylamine inhibits the reaction [Nicotine results in increased expression of TRPV1 protein] (PMID 26524655)

Effects on cell and tissue processes:
- Mecamylamine inhibits the reaction [diazoxon results in increased action potential propagation], in Brain (PMID 26721196)
- Mecamylamine inhibits the reaction [Nicotine results in increased cell population proliferation], in Lateral Ventricles, Neural Stem Cells (PMID 17241745)
- Mecamylamine inhibits the reaction [Nicotine results in increased cellular senescence], in Insulin-Secreting Cells, Cell Line, Tumor (PMID 32473187)
- Mecamylamine promotes the reaction [Tobacco Smoke Pollution results in increased dopaminergic neuron differentiation], in PC12 Cells (PMID 25891525)
- Mecamylamine inhibits the reaction [Nicotine results in increased inhibitory postsynaptic potential], in Posterior Horn Cells (PMID 15649448)
- Mecamylamine inhibits the reaction [Glyphosate results in increased positive regulation of dopamine biosynthetic process], in Brain, Neostriatum (PMID 38828527)
- Mecamylamine inhibits the reaction [cytisine results in increased positive regulation of monoatomic ion transmembrane transport], in Ganglia, Spinal, Neurons, Cells, Cultured (PMID 11600638)
- Mecamylamine inhibits the reaction [epibatidine results in increased positive regulation of monoatomic ion transmembrane transport], in Ganglia, Spinal, Neurons, Cells, Cultured (PMID 11600638)
- [Mecamylamine results in decreased activity of [CHRNA4 protein binds to CHRNB2 protein]] inhibits the reaction [cytisine results in increased positive regulation of monoatomic ion transmembrane transport], in Ganglia, Spinal, Neurons, Cells, Cultured (PMID 11600638)
- [Mecamylamine results in decreased activity of [CHRNA4 protein binds to CHRNB2 protein]] inhibits the reaction [epibatidine results in increased positive regulation of monoatomic ion transmembrane transport], in Ganglia, Spinal, Neurons, Cells, Cultured (PMID 11600638)
- Mecamylamine promotes the reaction [Atropine inhibits the reaction [Tacrine results in increased regulation of blood pressure]], in Cardiovascular System (PMID 11150921)
- Mecamylamine affects regulation of membrane potential, in Hippocampus, Cells, Cultured (PMID 18222492)
- Mecamylamine inhibits the reaction [Nicotine promotes the reaction [Dopamine results in increased vasodilation]], in Lung, Blood Vessels (PMID 9751225)
- Mecamylamine inhibits the reaction [Tobacco Smoke Pollution results in increased vasodilation], in Pia Mater, Arterioles (PMID 9707209)
